EC 3.6.1.20: 5'-acylphosphoadenosine hydrolase (BRENDA)
Reaction: 5'-acylphosphoadenosine + H2O = AMP + a carboxylate
Class: Hydrolases > Acting on acid anhydrides > In phosphorus-containing anhydrides
Synonyms: 5-phosphoadenosine hydrolase, acyl 5'-nucleotidase
KEGG pathways: Purine metabolism

Protein in Sus scrofa: studied in [Kellerman 1959]
Natural substrates and products in Sus scrofa: 5'-acylphosphoadenosine + H2O -> AMP + carboxylate [Kellerman 1959]
Substrates and products in Sus scrofa: acetyl adenylate + H2O -> acetic acid + AMP [Kellerman 1959]; benzoyl adenylate + H2O -> benzoic acid + AMP [Kellerman 1959]; hippuryl adenylate + H2O -> hippuric acid + AMP [Kellerman 1959]; inosine 5'-phosphobutyrate + H2O -> butyric acid + IMP [Kellerman 1959]; n-butyryl adenylate + H2O -> n-butanoic acid + AMP [Kellerman 1959]; uridine 5'-phosphobutyrate + H2O -> butyric acid + UMP [Kellerman 1959]
Inhibitors (-) in Sus scrofa: adenylic acid (50 mM causes 20% inhibition) [Kellerman 1959]; iodoacetate (inhibitory above 10 mM) [Kellerman 1959]; p-chloromercuribenzoate (inhibitory above 0.1 mM) [Kellerman 1959]
Localisation in Sus scrofa: mitochondrion [Kellerman 1959]
Source tissue in Sus scrofa: kidney [Kellerman 1959]
pH optimum in Sus scrofa: 6.6 (in 0.1 M potassium phosphate) [Kellerman 1959]
Storage in Sus scrofa: -18°C, stable for months, 30% loss of activity by frequent freezing and thawing within 2 month [Kellerman 1959]

References:
[Kellerman 1959] Kellerman, G.M. Isolation and characteristics of the enzyme acyl 5'-nucleotidase (1959), Biochim. Biophys. Acta, 33, 101-105.